BioModels BIOMD0000000317: Shen-Orr2002_Single_Input_Module

Organism: Escherichia coli
Publication: PMID 11967538
Annotated as: GO:0010468, GO:0010628, GO:0016563

This is the single input module, SIM, described in the article:
Network motifs in the transcriptional regulation network of Escherichia coli
Shai S. Shen-Orr, Ron Milo, Shmoolik Mangan, Uri Alon, Nat Genet 2002 31:64-68; PMID:11967538; DOI:10.1038/ng881;
Abstract:
Little is known about the design principles of transcriptional regulation networks that control gene expression in cells. Recent advances in data collection and analysis, however, are generating unprecedented amounts of information about gene regulation networks. To understand these complex wiring diagrams, we sought to break down such networks into basic building blocks. We generalize the notion of motifs, widely used for sequence analysis, to the level of networks. We define 'network motifs' as patterns of interconnections that recur in many different parts of a network at frequencies much higher than those found in randomized networks. We applied new algorithms for systematically detecting network motifs to one of the best-characterized regulation networks, that of direct transcriptional interactions in Escherichia coli. We find that much of the network is composed of repeated appearances of three highly significant motifs. Each network motif has a specific function in determining gene expression, such as generating temporal expression programs and governing the responses to fluctuating external signals. The motif structure also allows an easily interpretable view of the entire known transcriptional network of the organism. This approach may help define the basic computational elements of other biological networks.
This model reproduces the SIM timecourse presented in Figure 2b. All species and parameters in the model are dimensionless.

Compartments: cell (size 1) GO:0005622

Species
- X: initial 0; fixed; CHEBI:36080; GO:0016563
- Z1: initial 0; CHEBI:36080
- Z2: initial 0; CHEBI:36080
- Z3: initial 0; CHEBI:36080

Reactions
1. r1 (composite process): (nothing) => Z1
   modifier: X
   rate = F(X, T1)
   with T1 = 0.1
   GO:0010467, GO:0045893
2. r2 (degradation): Z1 => (nothing)
   rate = a * Z1
   with a = 1
   GO:0030163
3. r3 (composite process): (nothing) => Z2
   modifier: X
   rate = F(X, T2)
   with T2 = 0.5
   GO:0010467, GO:0045893
4. r4 (degradation): Z2 => (nothing)
   rate = a * Z2
   with a = 1
   GO:0030163
5. r5 (composite process): (nothing) => Z3
   modifier: X
   rate = F(X, T3)
   with T3 = 0.8
   GO:0045893, GO:0010467
6. r6 (degradation): Z3 => (nothing)
   rate = a * Z3
   with a = 1
   GO:0030163

Rules and equations
- d(X)/dt = FX - X

Functions
- F(X, T) = {1 if X >= T; otherwise 0}

Parameters
FX = 0

Events
- e1: when time >= 1, set FX = 1
- e2: when time >= 6, set FX = 0